Automatic matches of the figure's words to Mus musculus gene names (unchecked): ras, Braf, Foxd3, Myc

Caption: A. Upon upstream activation, RAS becomes activated, resulting in signal transduction through RAF, MEK and ERK. The MAPK pathway can turn itself off via negative feedback loops at multiple nodes to prevent hyperactivity. Inhibitory function shown as red arrows; activating functions are shown as black arrows. B. Characterized oncogenic mutations in the MAPK pathway are shown in yellow. C. A simplified schema of adaptive MAPK signaling following pathway inhibition.
Paper: Change or Die: Targeting Adaptive Signaling to Kinase Inhibition in Cancer Cells. Vito W. Rebecca, et al. Biochem Pharmacol. ;91(4):417-425. PMC4171341, F2
Pathway figure: Change or Die: Targeting Adaptive Signaling to Kinase Inhibition in Cancer Cells
